A compound

Properties
Formula: C24H38O20
Exact mass: 646.1956
Mol weight: 646.55

Reactions
this compound + H2O <=> 5-Dehydro-4-deoxy-D-glucuronate + beta-D-Glc-(1->4)-alpha-L-Rha-(1->3)-D-Glc (R09831, EC 3.2.1.179)

Name of this compound: beta-D-4-Deoxy-Delta4-GlcA-(1->4)-beta-D-Glc-(1->4)-alpha-L-Rha-(1->3)-D-Glc
KEGG compound C19965
Also called: beta-D-4-Deoxy-Delta4-GlcAp-(1->4)-beta-D-Glcp-(1->4)-alpha-L-Rhap-(1->3)-D-Glcp

Cross-references
PubChem: 135626431
